Gut Microbiota Enhances Lung Cancer Immunotherapeutic Response via various Signaling Pathways
Gut-Lung Microbiota Axis Shapes the Immune Microenvironment and Immunotherapeutic Response in Lung Cancer. Yao Liu, et al. Int J Biol Sci. 2026;22(5). PMC12965067, F5

Gut Microbiota Enhances Lung Cancer Immunotherapeutic Response via various Signaling Pathways. Gut microbiota synergistically modulates the TIME via multiple core signaling cascades, thereby potentiating immunotherapeutic responses in lung cancer. Specifically, high-fiber diet-induced gut microbiota produces CDNs, which serve as natural agonists to activate the cGAS-STING pathway, promote IFNs secretion, recruit NK cells, reprogram macrophage polarization, enhance crosstalk between NK cells and DCs, and improve immune surveillance within the tumor microenvironment. Additionally, combined therapy with intact gut microbiota and ICIs activates the CD40L-CD40/NF-κB pathway, driving the phenotypic switch of macrophages from SPP1⁺ protumoral to CD74⁺ antigen-presenting states, facilitating the expansion of effector-memory CD8⁺ T cells while preventing their terminal exhaustion, and constructing a γδ T cell-APC-CD8⁺ T cell activation loop. Furthermore, beneficial gut commensals such as Clostridium cateniformis downregulate the expression of PD-L2 on DCs, blocking the immunoinhibitory interaction between PD-L2 and RGMb to relieve T cell suppression. These pathways form functional crosstalk via core immune cells including macrophages and DCs, ultimately synergistically enhancing lung cancer immunotherapeutic response and breaking tumor immune tolerance. Cyclic dinucleotides, CDNs; cyclic GMP-AMP synthase-stimulator of interferon genes, cGAS-STING; interferon, IFN; natural killer cells, NK cells; dendritic cells, DCs; immune checkpoint inhibitor, ICI; nuclear factor kappa-light-chain-enhancer of activated B cells, NF-κB; antigen-presenting cell, APC; programmed death ligand 2, PD-L2; repulsive guidance molecule B, RGMb; tumor immune microenvironment, TIME

Possible Homo sapiens genes, matched automatically to the figure's text: MTUS2, MTUS1, NFKB1, APC, PROC, PDCD1LG2, NT5C, TNFRSF10B
